A logical model


Species
- Hh: symbol Hh_ex; levels 0-1; fixed
- Patched: symbol Ptc; levels 0-1. In the embryo, the distribution of Hh is regulated by the receptor Patched (Ptc).  In the absence of Hh binding, Ptc suppresses the function of Smoothened (Smo) (Taipale et al., 2002).  ﻿Although Ptc represses gsb expression in row 4 cells, this regulatory interaction is absent in row 5 cells and both genes are expressed.  ﻿Although Ptc represses gsbexpression in row 4 cells, this regulatory interaction is absent in row 5 cells and both genes are expressed (Fig. 4). The ability of cells in row 5 to express gsb, in spite of the presence of Ptc, enables these cells to assume row 5 rather than ro
- Smo: levels 0-2
- Pka: levels 0-1
- Ci: symbol Ci_act; levels 0-2. Cubitus interruptus (Ci) is the downstream transcription factor of Hh signalling (Hosono et al., 2003).  Ci exists in an activatory and an inhbitory forms.  Th node Ci here represents the activatory form. Hh signalling prmotes promotes the development of VM and FB via Ci (Azpiazu et al., 1996 ; Reichmann et al.,1998).
- Ci: symbol Ci_rep; levels 0-1. Cubitus interruptus (Ci) is the downstream transcription factor of Hh signalling (Hosono et al., 2003).  Ci exists in an activatory and an inhbitory forms.  Th node Ci here represents the activatory form. Hh signalling prmotes promotes the development of VM and FB via Ci (Azpiazu et al., 1996 ; Reichmann et al.,1998).
- En: levels 0-1

Logical rules
- Patched: otherwise 0
   inputs: En (inhibits), Hh (inhibits)
   PMID 12192414
- Smo: level 2 if active inputs are exactly {}; otherwise 0
   inputs: Patched (inhibits)
- Pka: level 1 if active inputs are exactly {}; otherwise 0
   inputs: Smo (inhibits)
- Ci (Ci_act): otherwise 0
   inputs: Smo (activates)
   PMID 8985186, PMID 9435291
- Ci (Ci_rep): level 1 if active inputs are exactly {Pka}; otherwise 0
   inputs: Pka (activates)
   PMID 8985186, PMID 9435291

This is Hh (GINsim logical model, repository ozlembahar/devo-logic).